Latia luciferin (cpd01543) in ModelSEED biochemistry

formula C15H24O2, charge 0, mass 236.0; SMILES CC1=C(CC/C(C)=C/OC=O)C(C)(C)CCC1; InChIKey MJURCEOLOMHLAX-ZRDIBKRKSA-N

Synonyms: (1E)-2-methyl-4-(2,6,6-trimethylcyclohex-1-en-1-yl)but-1-enyl formate; (9E)-7,8-dihydro-10-apo-beta-caroten-10-yl formate; latia-luciferin; latiluciferin

KEGG C02293; MetaCyc LATIA-LUCIFERIN; ChEBI 17269

Consumed in:
- 2 O2 + Latia luciferin + AH2 <=> H2O + CO2 + Formate + Oxidized Latia luciferin + A + hn (rxn06521, EC 1.14.99.21)
- 2 O2 + Latia luciferin + Donor-H2 <=> H2O + CO2 + Formate + H+ + Oxidized Latia luciferin + hn + Acceptor (rxn17132, EC 1.14.99.21)
- 2 O2 + Latia luciferin + Donor-H2 <=> H2O + CO2 + Formate + H+ + hn + Acceptor (rxn44359, EC 1.14.99.21)
- 2 O2 + Latia luciferin + Donor-H2 <=> H2O + CO2 + Formate + H+ + Oxidized Latia luciferin + 2 Sulfur-Acceptors (rxn48774)